Fin regeneration enabled by sirt1 Drer
Organism: Danio rerio
Type: Gene Ontology causal activity model
Gene products: sirt1

Activities:
1. activity of sirt1 [mutant phenotype: PMID 34622167]
   is causally upstream of or within fin regeneration [mutant phenotype: PMID 34622167]
Other statements:
- fin regeneration
- molecular_function
- sirt1